Dietary Fats (part 11 of 22)
Rattus norvegicus, Comparative Toxicogenomics Database, MeSH D004041

- Metformin inhibits the reaction [[Dietary Fats co-treated with Sucrose] results in decreased AMP-activated protein kinase activity], in Liver (PMID 39746502)
- Metformin inhibits the reaction [[Dietary Fats results in decreased positive regulation of peptidyl-threonine phosphorylation] which results in increased AMP-activated protein kinase activity], in Kidney (PMID 27551045)
- oxymatrine inhibits the reaction [[Dietary Fats co-treated with Sucrose] results in decreased AMP-activated protein kinase activity], in Liver (PMID 39746502)
- hesperetin inhibits the reaction [[Streptozocin co-treated with Dietary Fats] affects apoptotic chromosome condensation], in Kidney (PMID 34922902)
- Plant Extracts inhibits the reaction [[Streptozocin co-treated with Dietary Fats] affects apoptotic chromosome condensation], in Kidney (PMID 34922902)
- Quercetin inhibits the reaction [[Streptozocin co-treated with Dietary Fats] affects apoptotic chromosome condensation], in Kidney (PMID 34922902)
- [Streptozocin co-treated with Dietary Fats] affects apoptotic chromosome condensation, in Kidney (PMID 34922902)
- Dietary Fats results in increased apoptotic process, in Myocytes, Cardiac (PMID 36120828)
- Dietary Fats results in increased apoptotic process (PMID 39265715)
- Finasteride inhibits the reaction [Dietary Fats results in increased apoptotic process] (PMID 39265715)
- mirdametinib inhibits the reaction [polyphyllin I inhibits the reaction [Dietary Fats results in increased apoptotic process]], in Myocytes, Cardiac (PMID 36120828)
- polyphyllin I inhibits the reaction [Dietary Fats results in increased apoptotic process], in Myocytes, Cardiac (PMID 36120828)
- Metformin inhibits the reaction [[Streptozocin co-treated with Dietary Fats] results in increased astrocyte activation], in Paraventricular Hypothalamic Nucleus (PMID 35085591)
- Metformin inhibits the reaction [[Streptozocin co-treated with Dietary Fats] results in increased astrocyte activation], in Arcuate Nucleus of Hypothalamus (PMID 35085591)
- [Streptozocin co-treated with Dietary Fats] results in increased astrocyte activation, in Arcuate Nucleus of Hypothalamus (PMID 35085591)
- [Streptozocin co-treated with Dietary Fats] results in increased astrocyte activation, in Paraventricular Hypothalamic Nucleus (PMID 35085591)
- Cadmium promotes the reaction [[Dietary Fats affects ATP metabolic process] which results in decreased abundance of Adenosine Triphosphate] (PMID 39142430)
- Dietary Fats affects ATP metabolic process, in Hepatocytes, Mitochondria (PMID 35603999)
- Dietary Fats affects ATP metabolic process (PMID 39142430)
- [Dietary Fats affects ATP metabolic process] which results in decreased abundance of Adenosine Triphosphate (PMID 39142430)
- [Dietary Fats affects ATP metabolic process] which results in increased abundance of Adenosine Triphosphate, in Hepatocytes, Mitochondria (PMID 35603999)
- Dietary Fats results in increased ATP metabolic process, in Liver (PMID 30643537)
- [Dietary Fats results in increased ATP metabolic process] which results in decreased abundance of Adenosine Triphosphate, in Liver (PMID 30643537)
- Plant Extracts inhibits the reaction [Dietary Fats results in increased ATP metabolic process], in Liver (PMID 30643537)
- Plant Extracts inhibits the reaction [[Dietary Fats results in increased ATP metabolic process] which results in decreased abundance of Adenosine Triphosphate], in Liver (PMID 30643537)
- crocin inhibits the reaction [[[Streptozocin co-treated with Dietary Fats] affects autophagy] which results in decreased expression of ATG5 protein], in Liver (PMID 33021114)
- crocin inhibits the reaction [[[Streptozocin co-treated with Dietary Fats] affects autophagy] which results in decreased expression of BECN1 protein], in Liver (PMID 33021114)
- crocin inhibits the reaction [[[Streptozocin co-treated with Dietary Fats] affects autophagy] which results in decreased expression of SQSTM1 protein], in Kidney (PMID 33021114)
- crocin inhibits the reaction [[[Streptozocin co-treated with Dietary Fats] affects autophagy] which results in decreased lipidation of MAP1LC3B protein], in Liver (PMID 33021114)
- crocin inhibits the reaction [[[Streptozocin co-treated with Dietary Fats] affects autophagy] which results in decreased phosphorylation of PRKAB1 protein], in Liver (PMID 33021114)
- crocin inhibits the reaction [[[Streptozocin co-treated with Dietary Fats] affects autophagy] which results in increased expression of ATG5 protein], in Kidney (PMID 33021114)
- crocin inhibits the reaction [[[Streptozocin co-treated with Dietary Fats] affects autophagy] which results in increased expression of BECN1 protein], in Kidney (PMID 33021114)
- crocin inhibits the reaction [[[Streptozocin co-treated with Dietary Fats] affects autophagy] which results in increased expression of SQSTM1 protein], in Liver (PMID 33021114)
- crocin inhibits the reaction [[[Streptozocin co-treated with Dietary Fats] affects autophagy] which results in increased lipidation of MAP1LC3B protein], in Kidney (PMID 33021114)
- crocin inhibits the reaction [[[Streptozocin co-treated with Dietary Fats] affects autophagy] which results in increased phosphorylation of PRKAB1 protein], in Kidney (PMID 33021114)
- crocin promotes the reaction [Quercetin inhibits the reaction [[[Streptozocin co-treated with Dietary Fats] affects autophagy] which results in decreased expression of ATG5 protein]], in Liver (PMID 33021114)
- crocin promotes the reaction [Quercetin inhibits the reaction [[[Streptozocin co-treated with Dietary Fats] affects autophagy] which results in decreased expression of BECN1 protein]], in Liver (PMID 33021114)
- crocin promotes the reaction [Quercetin inhibits the reaction [[[Streptozocin co-treated with Dietary Fats] affects autophagy] which results in decreased expression of SQSTM1 protein]], in Kidney (PMID 33021114)
- crocin promotes the reaction [Quercetin inhibits the reaction [[[Streptozocin co-treated with Dietary Fats] affects autophagy] which results in decreased lipidation of MAP1LC3B protein]], in Liver (PMID 33021114)
- crocin promotes the reaction [Quercetin inhibits the reaction [[[Streptozocin co-treated with Dietary Fats] affects autophagy] which results in decreased phosphorylation of PRKAB1 protein]], in Liver (PMID 33021114)
- crocin promotes the reaction [Quercetin inhibits the reaction [[[Streptozocin co-treated with Dietary Fats] affects autophagy] which results in increased expression of ATG5 protein]], in Kidney (PMID 33021114)
- crocin promotes the reaction [Quercetin inhibits the reaction [[[Streptozocin co-treated with Dietary Fats] affects autophagy] which results in increased expression of BECN1 protein]], in Kidney (PMID 33021114)
- crocin promotes the reaction [Quercetin inhibits the reaction [[[Streptozocin co-treated with Dietary Fats] affects autophagy] which results in increased expression of SQSTM1 protein]], in Liver (PMID 33021114)
- crocin promotes the reaction [Quercetin inhibits the reaction [[[Streptozocin co-treated with Dietary Fats] affects autophagy] which results in increased phosphorylation of PRKAB1 protein]], in Kidney (PMID 33021114)
- Metformin inhibits the reaction [[[Streptozocin co-treated with Dietary Fats] affects autophagy] which results in decreased expression of ATG5 protein], in Liver (PMID 33021114)
- Metformin inhibits the reaction [[[Streptozocin co-treated with Dietary Fats] affects autophagy] which results in decreased expression of BECN1 protein], in Liver (PMID 33021114)
- Metformin inhibits the reaction [[[Streptozocin co-treated with Dietary Fats] affects autophagy] which results in decreased expression of SQSTM1 protein], in Kidney (PMID 33021114)
- Metformin inhibits the reaction [[[Streptozocin co-treated with Dietary Fats] affects autophagy] which results in decreased lipidation of MAP1LC3B protein], in Liver (PMID 33021114)
- Metformin inhibits the reaction [[[Streptozocin co-treated with Dietary Fats] affects autophagy] which results in decreased phosphorylation of PRKAB1 protein], in Liver (PMID 33021114)
- Metformin inhibits the reaction [[[Streptozocin co-treated with Dietary Fats] affects autophagy] which results in increased expression of ATG5 protein], in Kidney (PMID 33021114)
- Metformin inhibits the reaction [[[Streptozocin co-treated with Dietary Fats] affects autophagy] which results in increased expression of BECN1 protein], in Kidney (PMID 33021114)
- Metformin inhibits the reaction [[[Streptozocin co-treated with Dietary Fats] affects autophagy] which results in increased expression of SQSTM1 protein], in Liver (PMID 33021114)
- Metformin inhibits the reaction [[[Streptozocin co-treated with Dietary Fats] affects autophagy] which results in increased lipidation of MAP1LC3B protein], in Kidney (PMID 33021114)
- Metformin inhibits the reaction [[[Streptozocin co-treated with Dietary Fats] affects autophagy] which results in increased phosphorylation of PRKAB1 protein], in Kidney (PMID 33021114)
- [Quercetin co-treated with crocin] inhibits the reaction [[[Streptozocin co-treated with Dietary Fats] affects autophagy] which results in increased lipidation of MAP1LC3B protein], in Kidney (PMID 33021114)
- Quercetin inhibits the reaction [[[Streptozocin co-treated with Dietary Fats] affects autophagy] which results in decreased expression of ATG5 protein], in Liver (PMID 33021114)
- Quercetin inhibits the reaction [[[Streptozocin co-treated with Dietary Fats] affects autophagy] which results in decreased expression of BECN1 protein], in Liver (PMID 33021114)
- Quercetin inhibits the reaction [[[Streptozocin co-treated with Dietary Fats] affects autophagy] which results in decreased expression of SQSTM1 protein], in Kidney (PMID 33021114)
- Quercetin inhibits the reaction [[[Streptozocin co-treated with Dietary Fats] affects autophagy] which results in decreased lipidation of MAP1LC3B protein], in Liver (PMID 33021114)
- Quercetin inhibits the reaction [[[Streptozocin co-treated with Dietary Fats] affects autophagy] which results in decreased phosphorylation of PRKAB1 protein], in Liver (PMID 33021114)
- Quercetin inhibits the reaction [[[Streptozocin co-treated with Dietary Fats] affects autophagy] which results in increased expression of ATG5 protein], in Kidney (PMID 33021114)
- Quercetin inhibits the reaction [[[Streptozocin co-treated with Dietary Fats] affects autophagy] which results in increased expression of BECN1 protein], in Kidney (PMID 33021114)
- Quercetin inhibits the reaction [[[Streptozocin co-treated with Dietary Fats] affects autophagy] which results in increased expression of SQSTM1 protein], in Liver (PMID 33021114)
- Quercetin inhibits the reaction [[[Streptozocin co-treated with Dietary Fats] affects autophagy] which results in increased phosphorylation of PRKAB1 protein], in Kidney (PMID 33021114)
- Quercetin promotes the reaction [crocin inhibits the reaction [[[Streptozocin co-treated with Dietary Fats] affects autophagy] which results in decreased expression of BECN1 protein]], in Liver (PMID 33021114)
- Quercetin promotes the reaction [crocin inhibits the reaction [[[Streptozocin co-treated with Dietary Fats] affects autophagy] which results in decreased expression of SQSTM1 protein]], in Kidney (PMID 33021114)
- Quercetin promotes the reaction [crocin inhibits the reaction [[[Streptozocin co-treated with Dietary Fats] affects autophagy] which results in decreased lipidation of MAP1LC3B protein]], in Liver (PMID 33021114)
- Quercetin promotes the reaction [crocin inhibits the reaction [[[Streptozocin co-treated with Dietary Fats] affects autophagy] which results in decreased phosphorylation of PRKAB1 protein]], in Liver (PMID 33021114)
- Quercetin promotes the reaction [crocin inhibits the reaction [[[Streptozocin co-treated with Dietary Fats] affects autophagy] which results in increased expression of ATG5 protein]], in Kidney (PMID 33021114)
- Quercetin promotes the reaction [crocin inhibits the reaction [[[Streptozocin co-treated with Dietary Fats] affects autophagy] which results in increased expression of BECN1 protein]], in Kidney (PMID 33021114)
- Quercetin promotes the reaction [crocin inhibits the reaction [[[Streptozocin co-treated with Dietary Fats] affects autophagy] which results in increased phosphorylation of PRKAB1 protein]], in Kidney (PMID 33021114)
- [Streptozocin co-treated with Dietary Fats] affects autophagy, in Liver (PMID 33021114)
- [Streptozocin co-treated with Dietary Fats] affects autophagy, in Kidney (PMID 33021114)
- [[Streptozocin co-treated with Dietary Fats] affects autophagy] which results in decreased expression of ATG5 protein, in Liver (PMID 33021114)
- [[Streptozocin co-treated with Dietary Fats] affects autophagy] which results in decreased expression of BECN1 protein, in Liver (PMID 33021114)
- [[Streptozocin co-treated with Dietary Fats] affects autophagy] which results in decreased expression of SQSTM1 protein, in Kidney (PMID 33021114)
- [[Streptozocin co-treated with Dietary Fats] affects autophagy] which results in decreased lipidation of MAP1LC3B protein, in Liver (PMID 33021114)
- [[Streptozocin co-treated with Dietary Fats] affects autophagy] which results in decreased phosphorylation of PRKAB1 protein, in Liver (PMID 33021114)
- [[Streptozocin co-treated with Dietary Fats] affects autophagy] which results in increased expression of ATG5 protein, in Kidney (PMID 33021114)
- [[Streptozocin co-treated with Dietary Fats] affects autophagy] which results in increased expression of BECN1 protein, in Kidney (PMID 33021114)
- [[Streptozocin co-treated with Dietary Fats] affects autophagy] which results in increased expression of SQSTM1 protein, in Liver (PMID 33021114)
- [[Streptozocin co-treated with Dietary Fats] affects autophagy] which results in increased lipidation of MAP1LC3B protein, in Kidney (PMID 33021114)
- [[Streptozocin co-treated with Dietary Fats] affects autophagy] which results in increased phosphorylation of PRKAB1 protein, in Kidney (PMID 33021114)
- Dietary Fats results in decreased bile acid conjugation, in Colon (PMID 36106619)
- nuciferine inhibits the reaction [Dietary Fats results in decreased bile acid conjugation], in Colon (PMID 36106619)
- Dietary Fats affects bile acid metabolic process, in Serum (PMID 33383043)
- [Dietary Fats affects bile acid metabolic process] which results in increased abundance of Chenodeoxycholic Acid, in Serum (PMID 33383043)
- Diosgenin promotes the reaction [[Dietary Fats affects bile acid metabolic process] which results in increased abundance of Chenodeoxycholic Acid], in Serum (PMID 33383043)
- Simvastatin promotes the reaction [[Dietary Fats affects bile acid metabolic process] which results in increased abundance of Chenodeoxycholic Acid], in Serum (PMID 33383043)
- Dietary Fats results in increased brown fat cell proliferation, in Adipose Tissue, Brown (PMID 39577827)
- [Dietary Fats results in increased brown fat cell proliferation] which results in decreased expression of PPARGC1A protein, in Adipose Tissue, Brown (PMID 39577827)
- [Dietary Fats results in increased brown fat cell proliferation] which results in decreased expression of SIRT1 protein, in Adipose Tissue, Brown (PMID 39577827)
- [Dietary Fats results in increased brown fat cell proliferation] which results in decreased expression of UCP1 protein, in Adipose Tissue, Brown (PMID 39577827)
- epigallocatechin gallate analog inhibits the reaction [Dietary Fats results in increased brown fat cell proliferation], in Adipose Tissue, Brown (PMID 39577827)
- epigallocatechin gallate analog inhibits the reaction [[Dietary Fats results in increased brown fat cell proliferation] which results in decreased expression of PPARGC1A protein], in Adipose Tissue, Brown (PMID 39577827)
- epigallocatechin gallate analog inhibits the reaction [[Dietary Fats results in increased brown fat cell proliferation] which results in decreased expression of SIRT1 protein], in Adipose Tissue, Brown (PMID 39577827)
- epigallocatechin gallate analog inhibits the reaction [[Dietary Fats results in increased brown fat cell proliferation] which results in decreased expression of UCP1 protein], in Adipose Tissue, Brown (PMID 39577827)
- oligochitosan analog inhibits the reaction [Dietary Fats results in increased brown fat cell proliferation], in Adipose Tissue, Brown (PMID 39577827)
- oligochitosan analog inhibits the reaction [[Dietary Fats results in increased brown fat cell proliferation] which results in decreased expression of PPARGC1A protein], in Adipose Tissue, Brown (PMID 39577827)
- oligochitosan analog inhibits the reaction [[Dietary Fats results in increased brown fat cell proliferation] which results in decreased expression of SIRT1 protein], in Adipose Tissue, Brown (PMID 39577827)
- oligochitosan analog inhibits the reaction [[Dietary Fats results in increased brown fat cell proliferation] which results in decreased expression of UCP1 protein], in Adipose Tissue, Brown (PMID 39577827)
- 4-(2-methylthiophenyl)-N-(1,2,3,4-tetrahydronaphthalen-1-yl)-1-piperazinehexanamide inhibits the reaction [Dietary Fats promotes the reaction [Isoproterenol results in increased calcium-dependent ATPase activity]], in Heart (PMID 32329363)
- 4-(2-methylthiophenyl)-N-(1,2,3,4-tetrahydronaphthalen-1-yl)-1-piperazinehexanamide inhibits the reaction [Isoproterenol promotes the reaction [Dietary Fats results in increased calcium-dependent ATPase activity]], in Heart (PMID 32329363)
- Atorvastatin inhibits the reaction [Dietary Fats promotes the reaction [Isoproterenol results in increased calcium-dependent ATPase activity]], in Heart (PMID 32329363)
- Atorvastatin inhibits the reaction [Isoproterenol promotes the reaction [Dietary Fats results in increased calcium-dependent ATPase activity]], in Heart (PMID 32329363)
- Dietary Fats promotes the reaction [Isoproterenol results in increased calcium-dependent ATPase activity], in Heart (PMID 32329363)
- Dietary Fats results in increased calcium-dependent ATPase activity, in Heart (PMID 32329363)
- Isoproterenol promotes the reaction [Dietary Fats results in increased calcium-dependent ATPase activity], in Heart (PMID 32329363)
- SB 269970 affects the reaction [Dietary Fats promotes the reaction [Isoproterenol results in increased calcium-dependent ATPase activity]], in Heart (PMID 32329363)
- SB 269970 affects the reaction [Isoproterenol promotes the reaction [Dietary Fats results in increased calcium-dependent ATPase activity]], in Heart (PMID 32329363)
- Dietary Fats promotes the reaction [[Permethrin affects calcium ion homeostasis] which results in increased abundance of Calcium], in Plasma (PMID 34224971)
- [Dietary Fats results in increased negative regulation of hydrolase activity] which results in decreased carboxylic ester hydrolase activity, in Liver, Hepatocytes, Cells, Cultured (PMID 29097212)
- Dichlorodiphenyl Dichloroethylene promotes the reaction [Dietary Fats results in increased carnitine metabolic process, CoA-linked], in Mitochondria, Liver (PMID 31022254)
- Dietary Fats results in increased carnitine metabolic process, CoA-linked, in Mitochondria, Liver (PMID 31022254)
- [Dietary Fats co-treated with Sucrose] results in decreased catalase activity, in Kidney (PMID 39986364)
- [[Dietary Fats co-treated with Sucrose] results in decreased catalase activity] which results in decreased activity of CAT protein, in Kidney (PMID 39986364)
- gamma-sitosterol inhibits the reaction [[Dietary Fats co-treated with Sucrose] results in decreased catalase activity], in Kidney (PMID 39986364)
- gamma-sitosterol inhibits the reaction [[[Dietary Fats co-treated with Sucrose] results in decreased catalase activity] which results in decreased activity of CAT protein], in Kidney (PMID 39986364)
- Metformin inhibits the reaction [[Dietary Fats co-treated with Sucrose] results in decreased catalase activity], in Kidney (PMID 39986364)
- Metformin inhibits the reaction [[[Dietary Fats co-treated with Sucrose] results in decreased catalase activity] which results in decreased activity of CAT protein], in Kidney (PMID 39986364)
- APP protein promotes the reaction [Dietary Fats results in increased cell death], in CA1 Region, Hippocampal (PMID 29729307)
- Coconut Oil inhibits the reaction [APP protein promotes the reaction [Dietary Fats results in increased cell death]], in CA1 Region, Hippocampal (PMID 29729307)
- Coconut Oil inhibits the reaction [Dietary Fats promotes the reaction [APP protein results in increased cell death]], in CA1 Region, Hippocampal (PMID 29729307)
- Coconut Oil inhibits the reaction [Dietary Fats results in increased cell death], in CA1 Region, Hippocampal (PMID 29729307)
- Dietary Fats promotes the reaction [APP protein results in increased cell death], in CA1 Region, Hippocampal (PMID 29729307)
- Dietary Fats results in increased cell death, in CA1 Region, Hippocampal (PMID 29729307)
- Bilirubin inhibits the reaction [[Streptozocin co-treated with Dietary Fats] results in increased cell population proliferation], in Kidney, Mesangial Cells (PMID 37054934)
- Dietary Fats results in increased cell population proliferation, in Prostate (PMID 39368565)
- Dietary Fats results in increased cell population proliferation, in Kidney, Mesangial Cells (PMID 39828067)
- Dietary Fats results in increased cell population proliferation, in Kidney, Capillaries, Endothelial Cells (PMID 39828067)
- [Streptozocin co-treated with Dietary Fats] results in increased cell population proliferation, in Kidney, Mesangial Cells (PMID 37054934)
- [Dietary Fats co-treated with Cholesterol] results in decreased cell redox homeostasis, in Serum (PMID 30695686)
- [[Dietary Fats co-treated with Cholesterol] results in decreased cell redox homeostasis] which results in decreased abundance of Antioxidants, in Serum (PMID 30695686)
- Dietary Fats results in decreased cell redox homeostasis, in Testis (PMID 32450208)
- [Dietary Fats results in decreased cell redox homeostasis] which results in decreased abundance of Antioxidants, in Testis (PMID 32450208)
- Orlistat inhibits the reaction [Dietary Fats results in decreased cell redox homeostasis], in Testis (PMID 32450208)
- Orlistat inhibits the reaction [[Dietary Fats results in decreased cell redox homeostasis] which results in decreased abundance of Antioxidants], in Testis (PMID 32450208)
- Selenium inhibits the reaction [[Dietary Fats co-treated with Cholesterol] results in decreased cell redox homeostasis], in Serum (PMID 30695686)
- Selenium inhibits the reaction [[[Dietary Fats co-treated with Cholesterol] results in decreased cell redox homeostasis] which results in decreased abundance of Antioxidants], in Serum (PMID 30695686)
- [bisphenol A co-treated with Dietary Fats] results in increased cellular lipid metabolic process, in Serum (PMID 24472609)
- 6-chloro-2,3,4,9-tetrahydro-1H-carbazole-1-carboxamide inhibits the reaction [[Dietary Fats affects cellular response to DNA damage stimulus] which results in increased abundance of 8-Hydroxy-2'-Deoxyguanosine], in Kidney (PMID 31981641)
- Dietary Fats affects cellular response to DNA damage stimulus, in Kidney (PMID 31981641)
- [Dietary Fats affects cellular response to DNA damage stimulus] which results in increased abundance of 8-Hydroxy-2'-Deoxyguanosine, in Kidney (PMID 31981641)
- [Dietary Fats co-treated with Dietary Sucrose] results in increased cellular senescence, in Aorta (PMID 22284404)
- Resveratrol inhibits the reaction [[Dietary Fats co-treated with Dietary Sucrose] results in increased cellular senescence], in Aorta (PMID 22284404)
- [Dichlorodiphenyl Dichloroethylene co-treated with Dietary Fats] results in decreased chloride ion homeostasis, in Urine (PMID 28572628)
- [[Dichlorodiphenyl Dichloroethylene co-treated with Dietary Fats] results in decreased chloride ion homeostasis] which results in decreased abundance of Chlorine, in Urine (PMID 28572628)
- Dietary Fats promotes the reaction [[Permethrin affects chloride ion homeostasis] which results in decreased abundance of Chlorides], in Plasma (PMID 34224971)
- allyl isothiocyanate inhibits the reaction [Dietary Fats results in increased cholesterol biosynthetic process], in Serum (PMID 30927557)
- allyl isothiocyanate inhibits the reaction [Streptozocin promotes the reaction [Dietary Fats results in increased cholesterol biosynthetic process]], in Serum (PMID 30927557)
- Bezafibrate inhibits the reaction [Dietary Fats results in increased cholesterol biosynthetic process], in Serum (PMID 26190035)
- Biological Products inhibits the reaction [[Dietary Fats co-treated with Sucrose] results in increased cholesterol biosynthetic process], in Serum (PMID 31175915)
- bisphenol A diglycidyl ether inhibits the reaction [caryophyllene inhibits the reaction [[Dietary Fats co-treated with Fructose] results in increased cholesterol biosynthetic process]], in Serum (PMID 30343038)
- Butyric Acid inhibits the reaction [[Dietary Fats co-treated with Streptozocin] results in increased cholesterol biosynthetic process], in Serum (PMID 27270450)
- caryophyllene inhibits the reaction [[Dietary Fats co-treated with Fructose] results in increased cholesterol biosynthetic process], in Serum (PMID 30343038)
- Catechin inhibits the reaction [Dietary Fats results in increased cholesterol biosynthetic process], in Liver (PMID 23365609)
- Chitosan inhibits the reaction [Dietary Fats results in increased cholesterol biosynthetic process], in Plasma (PMID 28987369)
- Chitosan inhibits the reaction [Dietary Fats results in increased cholesterol biosynthetic process], in Liver (PMID 28987369)
- Chitosan promotes the reaction [Fish Oils inhibits the reaction [Dietary Fats results in increased cholesterol biosynthetic process]], in Liver (PMID 28987369)
- Cholecalciferol inhibits the reaction [Dietary Fats results in increased cholesterol biosynthetic process], in Serum (PMID 29653100)
- dapagliflozin inhibits the reaction [Dietary Fats results in increased cholesterol biosynthetic process], in Plasma (PMID 28807765)
- [Dietary Carbohydrates co-treated with Dietary Fats] results in increased cholesterol biosynthetic process, in Plasma (PMID 22535755)
- [Dietary Fats co-treated with Cholesterol, Dietary] results in increased cholesterol biosynthetic process, in Serum (PMID 28734741)
- [Dietary Fats co-treated with Fructose] results in increased cholesterol biosynthetic process, in Serum (PMID 30343038)
- [Dietary Fats co-treated with Streptozocin] results in increased cholesterol biosynthetic process, in Serum (PMID 27270450, 31100278)
- [Dietary Fats co-treated with Streptozocin] results in increased cholesterol biosynthetic process, in Plasma (PMID 29614383)
- [Dietary Fats co-treated with Sucrose] affects cholesterol biosynthetic process, in Serum (PMID 30461321)
- [Dietary Fats co-treated with Sucrose] results in increased cholesterol biosynthetic process, in Serum (PMID 31175915)
- Dietary Fats results in increased cholesterol biosynthetic process, in Plasma (PMID 22292039, 28807765, 28987369)
- Dietary Fats results in increased cholesterol biosynthetic process, in Liver (PMID 22292039, 27369808, 28987369)
- Dietary Fats results in increased cholesterol biosynthetic process, in Serum (PMID 26190035, 29653100, 30031400)
- Donepezil inhibits the reaction [[Dietary Fats co-treated with Cholesterol, Dietary] results in increased cholesterol biosynthetic process], in Serum (PMID 28734741)
- Drugs, Chinese Herbal inhibits the reaction [Dietary Fats results in increased cholesterol biosynthetic process], in Liver (PMID 27369808)
- Ficusin inhibits the reaction [[Streptozocin co-treated with Dietary Fats] results in increased cholesterol biosynthetic process], in Plasma (PMID 27350165)
- [Fish Oils co-treated with Chitosan] inhibits the reaction [Dietary Fats results in increased cholesterol biosynthetic process], in Plasma (PMID 28987369)
- Fish Oils inhibits the reaction [Dietary Fats results in increased cholesterol biosynthetic process], in Plasma (PMID 28987369)
- Fish Oils inhibits the reaction [Dietary Fats results in increased cholesterol biosynthetic process], in Liver (PMID 28987369)
- Fluvastatin inhibits the reaction [Dietary Fats results in increased cholesterol biosynthetic process], in Liver (PMID 27369808)
- Fungal Polysaccharides inhibits the reaction [[Dietary Fats co-treated with Streptozocin] results in increased cholesterol biosynthetic process], in Serum (PMID 31100278)
- gamma-sitosterol inhibits the reaction [[Dietary Fats co-treated with Sucrose] affects cholesterol biosynthetic process], in Serum (PMID 30461321)
- [[gluconic acid results in increased abundance of Magnesium] co-treated with [Sodium Selenite results in increased abundance of Selenium]] inhibits the reaction [Dietary Fats results in increased cholesterol biosynthetic process], in Serum (PMID 30031400)
- [[gluconic acid results in increased abundance of Magnesium] co-treated with [Sodium Selenite results in increased abundance of Selenium]] inhibits the reaction [Dietary Fats results in increased cholesterol biosynthetic process], in Liver (PMID 30031400)
- iodopravadoline inhibits the reaction [caryophyllene inhibits the reaction [[Dietary Fats co-treated with Fructose] results in increased cholesterol biosynthetic process]], in Serum (PMID 30343038)
- Metformin inhibits the reaction [[Dietary Fats co-treated with Streptozocin] results in increased cholesterol biosynthetic process], in Serum (PMID 27270450)
- Pioglitazone inhibits the reaction [[Dietary Fats co-treated with Fructose] results in increased cholesterol biosynthetic process], in Serum (PMID 30343038)
- Pioglitazone inhibits the reaction [[Streptozocin co-treated with Dietary Fats] results in increased cholesterol biosynthetic process], in Plasma (PMID 27350165)
